Phospholipid metabolism in Streptococcus uberis (strain ATCC BAA-854 / 0140J)

Class: Lipid metabolism

Member: Phosphate acyltransferase, gene plsX (SUB0023), UniProt B9DSQ9, EC 2.3.1.274
  a fatty acyl-[ACP] + phosphate = an acyl phosphate + holo-[ACP] [RHEA:42292]
  Location: Cytoplasm
  Function: Catalyzes the reversible formation of acyl-phosphate (acyl-PO(4)) from acyl-[acyl-carrier-protein] (acyl-ACP). This enzyme utilizes acyl-ACP as fatty acyl donor, but not acyl-CoA.
  Evidence for the pathway: by sequence model
